Candidate Homo sapiens genes, from OCR of the figure and alias matching: PTEN, TNF, BAX, MTOR

Caption: Role of EGCG in inhibition of cancer growth. EGCG acts as an anti-cancer agent either by responding through the RTK pathway or by binding to its 67 -ligand-receptor (67-LR). RTK method mediates via RAS pathway regulating nuclear and cytosolic genes. RTK also alter PI3K-AKT pathway thereby inhibiting angiogenesis. EGCG regulates the process of apoptosis via FLA and TNFα
Paper: Epigallocatechin-3-gallate therapeutic potential in human diseases: molecular mechanisms and clinical studies. Manzar Alam, et al. Mol Biomed. 2024 Dec;5(NA). PMC11671467, F5
Pathway figure: EGCG in inhibition of cancer growth
